A drug

## Properties
  Formula: C27H41ClN4O5
  Exact mass: 536.2765
  Mol weight: 537.09

## Efficacy
  Prokinetic, Serotonin receptor agonist

## Targets
  HTR4

## Pathways of the targets
  Calcium signaling pathway (hsa04020)
  Neuroactive ligand-receptor interaction (hsa04080)
  Serotonergic synapse (hsa04726)

## Interactions
  DDI search

## Class
  Gastrointestinal agent
  DG01763  Propulsive

This drug is Naronapride (USAN/INN).
KEGG drug D09933

## Classification
  Drug groups > Gastrointestinal agent > DG01763  Propulsive > DG01335  Naronapride
  Target-based classification of drugs > G Protein-coupled receptors > Rhodopsin family > Serotonin > HTR4

## Comment
  Treatment of gastric disorders
  Chemical structure group: DG01335

## Cross-references
  CAS: 860174-12-5
  PubChem: 135626667
  LigandBox: D09933
